Pfdn2 (MGI:MGI:1276111)
Organism: Mus musculus
Type: Gene Ontology causal activity model

Annotated activities:
- Pfdn2 acts causally upstream of or within protein folding [PMID 9630229]
Other statements:
- Pfdn2 (located in cytosol) [PMID 9630229]